Possible Homo sapiens genes, matched automatically to the figure's text: KLK4, GAPT, RASA1, PAEP, TKT, SDHB

Caption: Pyruvate and glutamate transformations enable TCS RspA1/A2-dependent regulation of glucose metabolism in Streptomyces albus. Pathway 1 represents the flux of pyruvate converting to TCA cycle; Pathway 2 represents the flux of glutamate transformation to glucose through TCA cycle; Pathway 3 represents gluconeogenesis pathway. → Up-regulated in the original strain A30; ---→ Down-regulated in the original strain A30; → Positive control; —| Negative control.
Paper: Two-Component-System RspA1/A2-Dependent Regulation on Primary Metabolism in Streptomyces albus A30 Cultivated With Glutamate as the Sole Nitrogen Source. Kuipu Zhang, et al. Front Microbiol. 2020;11:1658. PMC7411085, F9
Pathway figure: Pyruvate and glutamate transformations enable TCS RspA1/A2-dependent regulation of glucose metabolism in Streptomyces albus
